Energy imbalance leads to obesity
Life-style-induced metabolic derangement and epigenetic changes promote diabetes and oxidative stress leading to NASH and atherosclerosis severity. Rai Ajit K. Srivastava. J Diabetes Metab Disord. 2018 Dec;17(2):381-391. PMC6405391, F1

Energy imbalance leads to obesity. High calorie intake and sedentary life-style leads to net gain as fat mass and hyperlipidemia resulting in the induction of insulin resistance, which progresses to diabetes and impaired insulin secretion by pancreatic beta cells. In the process of insulin resistance elevated and inflammed adipose cells play an important role through secretion of cytokines, known to be contributing factors in impairing insulin signaling pathway and suppressing pancreatic insulin production/secretion. This results into the impaired uptake of glucose by the muscles and ultimately causing hyperglycemia

Text mining of the figure suggests these Homo sapiens genes: TG, TNF, IL6
